Reaction: 6'''-deamino-6'''-oxoneomycin C + L-glutamate = neomycin C + 2-oxoglutarate
Mass and charge balanced.
Compounds:
- 6'''-deamino-6'''-oxoneomycin C (MNXM10350; chebi:65068), C23H48N5O14, charge 5, SMILES [NH3+]C[C@H]1O[C@H](O[C@H]2[C@H](O[C@@H]3O[C@H](CO)[C@@H](O[C@H]4O[C@H](C=O)[C@@H](O)[C@H](O)[C@H]4[NH3+])[C@H]3O)[C@@H](O)[C@H]([NH3+])C[C@@H]2[NH3+])[C@H]([NH3+])[C@@H](O)[C@@H]1O
- L-glutamate (MNXM741173; chebi:29985), C5H8NO4, charge -1, SMILES [NH3+][C@@H](CCC(=O)[O-])C(=O)[O-]
- neomycin C (MNXM12448; chebi:65077), C23H52N6O13, charge 6, SMILES [NH3+]C[C@H]1O[C@H](O[C@H]2[C@H](O[C@@H]3O[C@H](CO)[C@@H](O[C@H]4O[C@H](C[NH3+])[C@@H](O)[C@H](O)[C@H]4[NH3+])[C@H]3O)[C@@H](O)[C@H]([NH3+])C[C@@H]2[NH3+])[C@H]([NH3+])[C@@H](O)[C@@H]1O
- 2-oxoglutarate (MNXM1368744; chebi:16810), C5H4O5, charge -2, SMILES O=C([O-])CCC(=O)C(=O)[O-]

The same reaction in each source database:
- KEGG: Neomycin C + 2-Oxoglutarate <=> 6'''-Deamino-6'''-oxoneomycin C + L-Glutamate
- MetaCyc: neomycin C + 2-oxoglutarate <=> 6'''-deamino-6'''-oxoneomycin C + L-glutamate
- Rhea: neomycin C + 2-oxoglutarate = 6'''-deamino-6'''-oxoneomycin C + L-glutamate
- ModelSEED: 2-Oxoglutarate + Neomycin C = L-Glutamate + 6'''-Deamino-6'''-dehydro-6'''-oxoneomycin C

Names: 2-oxoglutarate:neomycin-C aminotransferase; glutamate--6'-oxoneomycin C aminotransferase; RXN-13175.c; neomycin C transaminase
EC numbers: 2.6.1.-; 2.6.1.95 (neomycin C transaminase)
Source identifiers: KEGG R08903, MetaCyc RXN-13175, Rhea 33959, ModelSEED rxn23443
MetaNetX MNXR112394
